Organism: Schizosaccharomyces pombe
Source: Gene Ontology annotations (PomBase)

Targets (1):
- tif211 (SPAC3G9.09c), translation initiation factor eIF2 subunit alpha: target of eukaryotic translation initiation factor 2alpha kinase activity, direct assay, PMID 12242291; target of eukaryotic translation initiation factor 2alpha kinase activity, mutant phenotype, during or as part of cellular response to glucose starvation, G1 to G0 transition, PMID 23687372

Protein: hri2
Regulator gene: SPAC222.07c, eIF2 alpha kinase Hri2
